Type: protein
Organism: Homo sapiens

Targets:
1. [this protein] up-regulates the activity of TBK1 by binding. PMID 28871090
2. [this protein] stabilizes PPARG by ubiquitination. PMID 25905670
3. [this protein] up-regulates the activity of TRAF6 by ubiquitination. PMID 19176615

Regulator: TRIM23
Identifier: P36406
Protein name: E3 ubiquitin-protein ligase TRIM23